Steroid biosynthesis in Homo sapiens (Human)

Class: Lipid metabolism

Member: 3 beta-hydroxysteroid dehydrogenase/Delta 5-->4-isomerase type 2, gene HSD3B2, UniProt P26439, EC 1.1.1.145, 5.3.3.1
  a 3beta-hydroxy-Delta(5)-steroid + NAD(+) = a 3-oxo-Delta(5)-steroid + NADH + H(+) [RHEA:24076] PMID:25322271
  a 3-oxo-Delta(5)-steroid = a 3-oxo-Delta(4)-steroid [RHEA:14709] PMID:25322271
  pregnenolone + NAD(+) => pregn-5-ene-3,20-dione + NADH + H(+) [RHEA:43924] PMID:25322271
  pregn-5-ene-3,20-dione => progesterone [RHEA:43928] PMID:25322271
  3beta-hydroxyandrost-5-en-17-one + NAD(+) => androst-5-ene-3,17-dione + NADH + H(+) [RHEA:43932] PMID:25322271
  androst-5-ene-3,17-dione => androst-4-ene-3,17-dione [RHEA:43936] PMID:25322271
  Location: Endoplasmic reticulum membrane; Single-pass membrane protein. Mitochondrion membrane; Single-pass membrane protein
  Function: 3-beta-HSD is a bifunctional enzyme, that catalyzes the oxidative conversion of Delta(5)-ene-3-beta-hydroxy steroid, and the oxidative conversion of ketosteroids. The 3-beta-HSD enzymatic system plays a crucial role in the biosynthesis of all classes of hormonal steroids.
  Evidence for the pathway: experimental (PMID:25322271)
Member: 3 beta-hydroxysteroid dehydrogenase type 7, gene HSD3B7, UniProt Q9H2F3, EC 1.1.1.-, 1.1.1.181
  7alpha-hydroxycholesterol + NAD(+) => 7alpha-hydroxycholest-4-en-3-one + NADH + H(+) [RHEA:11896] PMID:11067870
  7alpha,25-dihydroxycholesterol + NAD(+) => 7alpha,25-dihydroxy-4-cholesten-3-one + NADH + H(+) [RHEA:47156] PMID:11067870
  (25R)-cholest-5-en-3beta,7alpha,26-triol + NAD(+) => (25R)-7alpha,26-dihydroxycholest-4-en-3-one + NADH + H(+) [RHEA:47180] PMID:11067870
  (24S)-7alpha-dihydroxycholesterol + NAD(+) => (24S)-7alpha,24-dihydroxycholest-4-en-3-one + NADH + H(+) [RHEA:47200] PMID:11067870
  Location: Endoplasmic reticulum membrane; Multi-pass membrane protein
  Function: The 3-beta-HSD enzymatic system plays a crucial role in the biosynthesis of all classes of hormonal steroids. HSD VII is active against four 7-alpha-hydroxylated sterols. Does not metabolize several different C(19/21) steroids as substrates. Involved in bile acid synthesis (PubMed:11067870). Plays a key role in cell positioning and movement in lymphoid tissues by mediating degradation of 7-alpha,25-dihydroxycholesterol (7-alpha,25-OHC): 7-alpha,25-OHC acts as a ligand for the G protein-coupled receptor GPR183/EBI2, a chemotactic receptor for a number of lymphoid cells (By similarity).
  Evidence for the pathway: experimental (PMID:11067870)
